Reaction: 5-(hydroxymethyl)furfural:oxygen oxidoreductase
KEGG reaction R10858

Equation
5-Hydroxymethyl-2-furaldehyde + 3 Oxygen + 2 H2O <=> 2,5-Furandicarboxylate + 3 Hydrogen peroxide

Compounds
H2O (C00001, H2O)
Oxygen (C00007, O2)
Hydrogen peroxide (C00027, H2O2)
5-Hydroxymethyl-2-furaldehyde (C11101, C6H6O3)
2,5-Furandicarboxylate (C20450, C6H4O5)

Substrate-product pairs
Oxygen / Hydrogen peroxide (RC02755)
5-Hydroxymethyl-2-furaldehyde / 2,5-Furandicarboxylate (RC03291)

Pathways
Furfural degradation (map00365)
Microbial metabolism in diverse environments (map01120)

Enzymes
5-(hydroxymethyl)furfural oxidase (EC 1.1.3.47)

Orthologs
5-(hydroxymethyl)furfural/furfural oxidase (hmfH, K16873)

Comment
multi-step reaction (see R10853+R10854+R10855+R10856+R10857)

Cross-references
RHEA: 32686
